Organism: Polaromonas naphthalenivorans (strain CJ2)

Member: 2-dehydro-3-deoxyphosphooctonate aldolase, gene kdsA (Pnap_1184), UniProt A1VLH2, EC 2.5.1.55
  D-arabinose 5-phosphate + phosphoenolpyruvate + H2O = 3-deoxy-alpha-D-manno-2-octulosonate-8-phosphate + phosphate [RHEA:14053]
  Location: Cytoplasm
  Evidence for the pathway: by sequence model
Member: 3-deoxy-manno-octulosonate cytidylyltransferase, gene kdsB (Pnap_1921), UniProt A1VNK3, EC 2.7.7.38
  3-deoxy-alpha-D-manno-oct-2-ulosonate + CTP = CMP-3-deoxy-beta-D-manno-octulosonate + diphosphate [RHEA:23448]
  Location: Cytoplasm
  Evidence for the pathway: by sequence model

Pathway: lipopolysaccharide biosynthesis (bacterial outer membrane biogenesis) in Polaromonas naphthalenivorans (strain CJ2).
